Organism: Geotalea uraniireducens (strain Rf4) (Geobacter uraniireducens)

Member: 8-amino-7-oxononanoate synthase, gene bioF (Gura_3246), UniProt A5G6I9, EC 2.3.1.47
  6-carboxyhexanoyl-[ACP] + L-alanine + H(+) = (8S)-8-amino-7-oxononanoate + holo-[ACP] + CO2 [RHEA:42288]
  Cofactors: pyridoxal 5'-phosphate
  Evidence for the pathway: by sequence model

Sub-pathway: biotin from 7,8-diaminononanoate
Step 2 of 2: Biotin synthase, gene bioB (Gura_2242), UniProt A5G3Q7, EC 2.8.1.6
  (4R,5S)-dethiobiotin + (sulfur carrier)-SH + 2 reduced [2Fe-2S]-[ferredoxin] + 2 S-adenosyl-L-methionine = (sulfur carrier)-H + biotin + 2 5'-deoxyadenosine + 2 L-methionine + 2 oxidized [2Fe-2S]-[ferredoxin] [RHEA:22060]
  Cofactors: [4Fe-4S] cluster, [2Fe-2S] cluster
  Evidence for the pathway: by sequence model

Pathway: biotin biosynthesis (cofactor biosynthesis) in Geotalea uraniireducens (strain Rf4) (Geobacter uraniireducens).
